polydatin
Drosophila melanogaster, Comparative Toxicogenomics Database, MeSH C058229

Polydatin affects the expression of protein:
- HLCS (PMID 26303405)

Interactions in context:
- polydatin inhibits the reaction [PARK gene mutant form results in decreased abundance of Adenosine Triphosphate] (PMID 31926197)
- polydatin inhibits the reaction [PARK gene mutant form results in decreased abundance of Dopamine] (PMID 31926197)

Effects on cell and tissue processes:
- polydatin inhibits the reaction [BMM gene mutant form results in increased lipid storage] (PMID 26303405)
- polydatin inhibits the reaction [PARK gene mutant form results in decreased locomotion] (PMID 31926197)
- polydatin inhibits the reaction [PARK gene mutant form results in decreased mitochondrion organization], in Wings, Animal, Muscles (PMID 31926197)
- polydatin inhibits the reaction [PARK gene mutant form results in decreased neuromuscular process controlling posture], in Body Regions (PMID 31926197)
